Pcdha11
Organism: Mus musculus

Ligands in cell-cell communication lists:
1. Pcdha11: listed by CellChatDB v2; PCDH signalling; cell-cell contact; PMID 35253643, 32694982
2. Pcdhgb1: listed by NicheNet v1; predicted